Organism: Shewanella baltica (strain OS195)

Sub-pathway: L-tryptophan from chorismate
Step 2 of 5: Anthranilate phosphoribosyltransferase, gene trpD (Sbal195_2803), UniProt A9KTR5, EC 2.4.2.18
  N-(5-phospho-beta-D-ribosyl)anthranilate + diphosphate = 5-phospho-alpha-D-ribose 1-diphosphate + anthranilate [RHEA:11768]
  Cofactors: Mg(2+)
  Evidence for the pathway: by sequence model
Step 5 of 5: Tryptophan synthase alpha chain, gene trpA (Sbal195_2806), UniProt A9KTR8, EC 4.2.1.20
  (1S,2R)-1-C-(indol-3-yl)glycerol 3-phosphate + L-serine = D-glyceraldehyde 3-phosphate + L-tryptophan + H2O [RHEA:10532]
  Evidence for the pathway: by sequence model
Step 5 of 5: Tryptophan synthase beta chain, gene trpB (Sbal195_2805), UniProt A9KTR7, EC 4.2.1.20
  (1S,2R)-1-C-(indol-3-yl)glycerol 3-phosphate + L-serine = D-glyceraldehyde 3-phosphate + L-tryptophan + H2O [RHEA:10532]
  Cofactors: pyridoxal 5'-phosphate
  Evidence for the pathway: by sequence model

Pathway: L-tryptophan biosynthesis (amino-acid biosynthesis) in Shewanella baltica (strain OS195).
